OR4A5 (olfactory receptor, family 4, subfamily A, member 5)
Signalling relations curated in SPIKE. Organism: Homo sapiens.

- Member of: Olfactory receptors-F4 (family)